EVI5: innate immunity interactions
Curated in InnateDB. Organism: Homo sapiens.

EVI5 interacts with ELAVL1 (physical association; EVI5 rna). anti bait coimmunoprecipitation, epithelial cell, cervical cell line, PMID 19322201